Ano3 (Anoctamin-3, A2AHL1), Mus musculus

Lipid metabolism enzyme curated in SwissLipids (SLP:000000377). Curated reactions: 2.

- Galactosyl ceramide (d18:1(4E)) => Galactosyl ceramide (d18:1(4E)) [RHEA:38900]
- 1,2-diacyl-sn-glycero-3-phosphocholine <= 1,2-diacyl-sn-glycero-3-phosphocholine [RHEA:38573]